A, penicillin biosynthetic pathway
Proteome Analysis of the Penicillin Producer Penicillium chrysogenum. Mohammad-Saeid Jami, et al. Mol Cell Proteomics. 2010 Jun;9(6):1182-1198. PMC2877979, F1

A, penicillin biosynthetic pathway. The schematic representation shows the genes and proteins involved in different steps of the biosynthesis of benzylpenicillin. The estimated mass for each enzyme of the pathway is also indicated. B, genealogy of some P. chrysogenum strains during industrial strain improvement programs. Thin arrows represent either steps of selection (without mutagenic treatment) or x-ray irradiation, UV irradiation, or nitrogen mustard treatment. Arrows between strains BL3-D10 and Wisconsin 54-1255 represents a total of nine selection steps. The thick arrows between the Wis 54-1255 strain and the high producer strains represent several selection steps in different industrial laboratories. The names of the strains used in this work are boxed. Penicillin titers are indicated on the right for some of these strains.
